Organism: Homo sapiens
Category: Disease

Summary
Prion diseases, often called transmissible spongiform encephalopathies (TSEs), are infectious diseases that accompany neurological dysfunctions in many mammalian hosts. Prion diseases include Creutzfeldt-Jakob disease (CJD) in humans, bovine spongiform encephalopathy (BSE, "mad cow disease") in cattle, scrapie in sheep, and chronic wasting disease (CWD) in deer and elks. The cause of these fatal diseases is a proteinaceous pathogen termed prion that lacks functional nucleic acids. As demonstrated in the BSE outbreak and its transmission to humans, the onset of disease is not limited to a certain species but can be transmissible from one host species to another. Such a striking nature ofprions has generated huge concerns in public health and attracted serious attention in the scientific communities. To date, the potential transmission ofprions to humans via foodbome infectiorn and iatrogenic routes has not been alleviated. Rather, the possible transmission of human to human or cervids to human aggravates the terrifying situation across the globe.

Proteins
DnaJ homolog subfamily B member 6 (DNAJB6, O75190); Major prion protein (PRNP, P04156); Laminin subunit alpha-1 (LAMA1, P25391); Laminin subunit beta-1 (LAMB1, P07942); Laminin subunit gamma-1 (LAMC1, P11047); Amyloid-like protein 1 (APLP1, P51693); Nuclear factor erythroid 2-related factor 2 (NFE2L2, Q16236); Glial fibrillary acidic protein (GFAP, P14136); Apoptosis regulator Bcl-2 (BCL2, P10415); Endoplasmic reticulum chaperone BiP (HSPA5, P11021); DnaJ homolog subfamily B member 1 (DNAJB1, P25685); 40S ribosomal protein SA (RPSA, P08865)

Compounds and other labels in the diagram
Conformational Change; Prion; Protein; PrPsc; Scarpie

References
PMID 26633779, PMID 21421910, PMID 16168932, PMID 18051314

Pathway: Prion Pathway (PW120518)